Brassinosteroid biosynthesis in Arabidopsis thaliana
Subsystem of Published model iRS1597, a genome-scale metabolic model of Arabidopsis thaliana. It holds 15 reactions and 7 genes.
The model file names no subsystems; reactions are grouped by the subsystem or pathway that their identifiers have in BiGG, VMH, KEGG or MetaCyc, so a group may be only a fragment of its pathway.

- NADPH + H+ + Campest-4-en-3-one => NADP+ + 5alpha-Campestan-3-one in the cytoplasm. Campest-4-en-3-one,NADPH:steroid 5alpha-reductase, encoded by DET2.
- NADPH + Oxygen + H+ + 6-Oxocampestanol => H2O + NADP+ + Cathasterone in the cytoplasm. 6-Oxocampestanol,NADPH:brassinosteroid C22alpha-hydroxylase, encoded by DWF4.
- Oxygen + Hydrogen-donor + Cathasterone => H2O + Hydrogen-acceptor + Teasterone in the cytoplasm. 6-Deoxo-cathasterone:brassinosteroid C23alpha-hydroxylase, encoded by CPD.
- H2O + NADP+ + 22alpha-Hydroxy-campesterol => NADPH + Oxygen + H+ + Campesterol in the cytoplasm. Campesterol,NADPH:brassinosteroid C22alpha-hydroxylase, encoded by DWF4.
- NADP+ + 22alpha-Hydroxy-5alpha-campestan-3-one => NADPH + H+ + 22alpha-Hydroxy-campest-4-en-3-one in the cytoplasm. 22alpha-Hydroxy-campest-4-en-3-one,NADPH:steroid 5alpha-reductase, encoded by DET2.
- Oxygen + 6-Deoxocastasterone => H2O + 6alpha-Hydroxy-castasterone in the cytoplasm. 6-Deoxocastasterone:brassinosteroid C6-oxidase, encoded by BR6OX2 or BR6OX1.
- Castasterone => 6alpha-Hydroxy-castasterone in the cytoplasm. R07451_c, encoded by BR6OX2 or BR6OX1.
- NADPH + Oxygen + H+ + Campest-4-en-3-one => H2O + NADP+ + 22alpha-Hydroxy-campest-4-en-3-one in the cytoplasm. Campest-4-en-3-one,NADPH:brassinosteroid C22alpha-hydroxylase, encoded by DWF4.
- H2O + NADP+ + 22alpha-Hydroxy-5alpha-campestan-3-one => NADPH + Oxygen + H+ + 5alpha-Campestan-3-one in the cytoplasm. 5alpha-Campestan-3-one,NADPH:brassinosteroid C22alpha-hydroxylase, encoded by DWF4.
- NADPH + Oxygen + H+ + Campestanol => H2O + NADP+ + 6-Deoxocathasterone in the cytoplasm. Campesterol,NADPH:brassinosteroid C22alpha-hydroxylase, encoded by DWF4.
- 22alpha-Hydroxy-5alpha-campestan-3-one <=> 3-Dehydro-6-deoxoteasterone in the cytoplasm. R07791_c, encoded by CYP78A8.
- 3-Dehydro-6-deoxoteasterone <=> 6-Deoxoteasterone in the cytoplasm. 6-Deoxoteasterone:brassinosteroid C3-oxidoreductase, encoded by CYP90D1.
- H2O + 6-Deoxoteasterone => Oxygen + 6-Deoxocathasterone in the cytoplasm. 6-Deoxocathasterone:brassinosteroid C23alpha-hydroxylase, encoded by CPD.
- 3-Dehydro-6-deoxoteasterone <=> 6-Deoxotyphasterol in the cytoplasm. R07473_c, encoded by CYP78A8.
- Oxygen + 6-Deoxotyphasterol => H2O + Typhasterol in the cytoplasm. 6-Deoxotyphasterol:brassinosteroid C6-oxidase, encoded by BR6OX2 or BR6OX1.

Genes: DET2, DWF4, CPD, CYP90D1, BR6OX2, BR6OX1, CYP78A8